Compound: Gniditrin
KEGG compound C09102

[Properties]
* Formula: C37H42O10
* Exact mass: 646.2778
* Mol weight: 646.72

[Classification]
* Phytochemical compounds > Terpenoids > Diterpenoids (C20) > Daphnanes

[Cross-references]
* CAS: 55306-10-0
* PubChem: 11294
* ChEBI: 5515
* KNApSAcK: C00003433
* J-GLOBAL: J13.223C
